Reaction: Succinyl-CoA + D-Lysine <-> Coenzyme A + N-Succinyl-D-lysine (SABIO-RK)

Geobacillus kaustophilus: Acyltransferases (EC 2.3.1), GK0925 (Q5L1H0). Source: Evolution of enzymatic activities in the enolase superfamily: N-succinylamino acid racemase and a new pathway for the irreversible conversion of D- to L-amino acids (PMID 16584181).
  - Succinyl-CoA + D-Lysine => Coenzyme A + N-Succinyl-D-lysine; recombinant; pH 7.9, 25 °C; kcat/Km(D-Lysine) 4500 ± 300 M^-1 s^-1, Km(D-Lysine) 0.0027 ± 0.0007 M, kcat 12 ± 0.7 s^-1, concentration(Succinyl-CoA) 0.005 M